Regulated operon: proI
Species: Bacillus subtilis 168
Database: DBTBS 4.1

Genes
Genes Synonyms Direction Genome position Function COG ID
proI yqjO + 2473151..2473987 COG0345E

Operon evidence: Northern blotting; upstream and downstream gene are on the opposite strand
Reference: BSORF

Promoters

No Data

Terminator

Terminator sequence Absolute position Position from stop codon Free energy [kcal/mol] Downstream of
AAAAACAGAAGGCACAGTGCCTTCTGTTTTTTATTTTTCCC
     >>>>>>>>>   <<<<<<<<<
2474003..2474023
16..36
-15.7
proI
